mTORC1
Type: complex
Organism: Homo sapiens
Identifier: SIGNOR-C3
Members: MTOR, RPTOR, DEPTOR, AKT1S1, MLST8

Curated causal relations that act on it:
GFs (stimulus) up-regulates mTORC1 (complex) (indirect).
  Evidence (PMID 23863153; Homo sapiens): Growth factors and nutrients regulate the mTORC1 [mammalian (or mechanistic) target of rapamycin complex 1] by different mechanisms. The players that link growth factors and mTORC1 activation have been known for several years and mouse models have validated its relevance for human physiology and disease.

GOLPH3 (Golgi phosphoprotein 3) up-regulates the activity of mTORC1 (complex) (indirect).
  Evidence (PMID 19553991; Homo sapiens): Mechanistically, GOLPH3 regulates cell size, enhances growth factor-induced mTOR signaling in human cancer cells and alters response to mTOR inhibitor in vivo.

Glutaminolysis (phenotype) up-regulates the activity of mTORC1 (complex) (indirect).
  Evidence (PMID 22749528; Homo sapiens, HeLa cell): Glutaminolysis Is Required for the Activation of mTORC1 by Leucine and Glutamine

L-arginine (chemical) up-regulates the activity of mTORC1 (complex) (indirect).
  Evidence (PMID 27126896; Homo sapiens, HeLa cell): Importantly, asparagine/glutamine pre-load only results in mTOR activation following amino acid stimulation (Fig. 5a), indicating that it is their exchange factor roles that elicit mTORC1 activation.

L-glutamine zwitterion (small molecule) up-regulates the activity of mTORC1 (complex) (indirect).
  Evidence (PMID 22749528; Homo sapiens, HeLa cell): Leucine and Glutamine Activate Glutaminolysis and mTORC1
  Evidence (PMID 27126896; Homo sapiens, HeLa cell): Importantly, asparagine/glutamine pre-load only results in mTOR activation following amino acid stimulation (Fig. 5a), indicating that it is their exchange factor roles that elicit mTORC1 activation.

RHEB (GTP-binding protein Rheb) up-regulates the activity of mTORC1 (complex).
  Evidence (PMID 19222999; Homo sapiens): Recent studies document that Rheb activates mTORC1 via direct, GTP-dependent interaction with the peptidyl-prolyl-cis/trans-isomerase FKBP38, which is proposed to act as an inhibitor of mTORC1.
  Evidence (PMID 19299511; Mus musculus, 3T3-L1 cell): These results suggest that Rheb induces alteration in the binding of 4E-BP1 with mTORC1 to regulate mTORC1 activation.

SLC38A9 (Neutral amino acid transporter 9) up-regulates the activity of mTORC1 (complex) (indirect).
  Evidence (PMID 25567906; Homo sapiens): SLC38A9 is a Lysosomal Membrane Protein Required for mTORC1 Activation
  Evidence (PMID 29053970; Homo sapiens, HEK-293 cell): Activation of mTORC1 by arginine requires SLC38A9, a poorly understood lysosomal membrane protein with homology to amino acid transporters.

SMAD1/5/8/SMAD4 (complex: SMAD4, SMAD1/5/8) up-regulates the activity of mTORC1 (complex) (indirect).
  Evidence (PMID 24145169; Mus musculus, muscle): The BMP pathway is a positive regulator of muscle mass. Increasing the expression of BMP7 or the activity of BMP receptors in muscles induced hypertrophy that was dependent on Smad1/5-mediated activation of mTOR signaling

TBCK (TBC domain-containing protein kinase-like protein) up-regulates the activity of mTORC1 (complex) (indirect).
  Evidence (PMID 33240423; Homo sapiens, brain): TBCK included two types of alternatively spliced isoforms (long TBCK and short TBCK). Although there is a long way to go to fully understand the function of TBCK, recent research indicates that TBCK plays an important role in brain development. BCK deficiency would disturb activation of the mTOR complex 1 (mTORC1), thus, affecting the autophagy process and further leading to autophagosomal-lysosomal dysfunction

arginine (small molecule) up-regulates the activity of mTORC1 (complex) (indirect).
  Evidence (PMID 27126896; Homo sapiens, HeLa cell): Importantly, asparagine/glutamine pre-load only results in mTOR activation following amino acid stimulation (Fig. 5a), indicating that it is their exchange factor roles that elicit mTORC1 activation.

glutamine (small molecule) up-regulates the activity of mTORC1 (complex) (indirect).
  Evidence (PMID 22749528; Homo sapiens, HeLa cell): Leucine and Glutamine Activate Glutaminolysis and mTORC1
  Evidence (PMID 27126896; Homo sapiens, HeLa cell): Importantly, asparagine/glutamine pre-load only results in mTOR activation following amino acid stimulation (Fig. 5a), indicating that it is their exchange factor roles that elicit mTORC1 activation.

leucine (small molecule) up-regulates the activity of mTORC1 (complex) (indirect).
  Evidence (PMID 22749528; Homo sapiens): Leucine and Glutamine Activate Glutaminolysis and mTORC1

GABARAP (Gamma-aminobutyric acid receptor-associated protein) up-regulates the activity of mTORC1 (complex) by binding.
  Evidence (PMID 11146101; Homo sapiens): N-terminal proline/serine rich (ps) domain of ulk1 (amino acid 287-416) is required for ulk1-gate-16 and ulk1-gabarap protein interactions

LARP1 (La-related protein 1) up-regulates the activity of mTORC1 (complex) by binding.
  Evidence (PMID 28650797; Homo sapiens, HEK-293T cell): LARP1-mTORC1 interaction occurs through direct protein-protein contacts. phosphorylated LARP1 facilitates mTORC1-dependent phosphorylation of S6K1 and 4EBP1 on the LARP1-containing mRNPs by scaffolding mTORC1.

LNPK (Endoplasmic reticulum junction formation protein lunapark) up-regulates the activity of mTORC1 (complex) by binding.
  Evidence (PMID 32433973; Homo sapiens, HEK-293 cell): We demonstrate that Lunapark interacts with mechanistic target of rapamycin complex-1 (mTORC1), a central cellular regulator that coordinates growth and metabolism with environmental conditions. We show that mTORC1 binds Lunapark specifically at three-way junctions, and lysosomes, where mTORC1 is activated, make contact with three-way junctions where Lunapark resides.

PIH1D1 (PIH1 domain-containing protein 1) stabilizes mTORC1 (complex) by binding.
  Evidence (PMID 24036451; Homo sapiens, MCF-7 cell): PIH1D1 interacts with mTOR complex 1 and enhances ribosome RNA transcription.PIH1D1 is important for mTORC1 assembly

RAB1A (Ras-related protein Rab-1A) up-regulates the activity of mTORC1 (complex) by binding.
  Evidence (PMID 27479033; Homo sapiens, HEK-293 cell): Hemagglutinin (HA)-Rab1A is associated with mTOR and Raptor, not Rictor (Figure S2A), and is bound more with Myc-Raptor than Myc-mTOR (Figures S2B and S2C). Rab1A Is an mTORC1 Activator and a Colorectal Oncogene

RRAGC (Ras-related GTP-binding protein C) up-regulates mTORC1 (complex) by binding.
  Evidence (PMID 20006481; Homo sapiens): Active rag and gtr heterodimers are able to bind and activate torc1, through direct interactions with raptor.

RRAGD (Ras-related GTP-binding protein D) up-regulates mTORC1 (complex) by binding.
  Evidence (PMID 20006481; Homo sapiens): Active rag and gtr heterodimers are able to bind and activate torc1, through direct interactions with raptor

TELO2 (Telomere length regulation protein TEL2 homolog) stabilizes mTORC1 (complex) by binding.
  Evidence (PMID 20427287; Homo sapiens, HEK-293 cell): MTOR exists in two distinct complexes, mTORC1 and mTORC2, that differ in their subunit composition. In this study, we identified KIAA0406 as a novel mTOR-interacting protein. Because it has sequence homology with Schizosaccharomyces pombe Tti1, we named it mammalian Tti1. Tti1 constitutively interacts with mTOR in both mTORC1 and mTORC2. Knockdown of Tti1 suppresses phosphorylation of both mTORC1 substrates (S6K1 and 4E-BP1) and an mTORC2 substrate (Akt) and also induces autophagy. Furthermore, using immunoprecipitation and size-exclusion chromatography analyses, we found that knockdown of either Tti1 or Tel2 causes disassembly of mTORC1 and mTORC2.

TTI1 (TELO2-interacting protein 1 homolog) stabilizes mTORC1 (complex) by binding.
  Evidence (PMID 20427287; Homo sapiens, HEK-293 cell): MTOR exists in two distinct complexes, mTORC1 and mTORC2, that differ in their subunit composition. In this study, we identified KIAA0406 as a novel mTOR-interacting protein. Because it has sequence homology with Schizosaccharomyces pombe Tti1, we named it mammalian Tti1. Tti1 constitutively interacts with mTOR in both mTORC1 and mTORC2. Knockdown of Tti1 suppresses phosphorylation of both mTORC1 substrates (S6K1 and 4E-BP1) and an mTORC2 substrate (Akt) and also induces autophagy. Furthermore, using immunoprecipitation and size-exclusion chromatography analyses, we found that knockdown of either Tti1 or Tel2 causes disassembly of mTORC1 and mTORC2.

AKT (protein family: AKT1, AKT2, AKT3) up-regulates the activity of mTORC1 (complex) by phosphorylation.
  Evidence (PMID 19593385; Mus musculus, 3T3-L1 cell): In examining the requirements for different Akt-mediated phosphorylation sites on TSC2, we find that only TSC2 mutants lacking all five previously identified Akt sites fully block insulin-stimulated mTORC1 signaling in reconstituted Tsc2 null cells, and this mutant also inhibits adipogenesis
  Evidence (PMID 20138985; Homo sapiens, muscle, skeletal muscle, myotube): Pras40 is an insulin-regulated inhibitor of the mtorc1 protein kinase. Insulin stimulates akt/pkb-mediated phosphorylation of pras40, which prevents its inhibition of mtorc1 in cells and in vitro. Phosphorylation of pras40 on thr246 by pkb/akt facilitates efficient phosphorylation of ser183 by mtorc1.

AKT1 (RAC-alpha serine/threonine-protein kinase) up-regulates the activity of mTORC1 (complex) by phosphorylation.
  Evidence (PMID 20138985; Homo sapiens): Pras40 is an insulin-regulated inhibitor of the mtorc1 protein kinase. Insulin stimulates akt/pkb-mediated phosphorylation of pras40, which prevents its inhibition of mtorc1 in cells and in vitro. Phosphorylation of pras40 on thr246 by pkb/akt facilitates efficient phosphorylation of ser183 by mtorc1.
  Evidence (PMID 17130464; Homo sapiens; Translocation from Cytoplasm to Nucleus): Phosphorylation of pras40-thr246 by pkb/akt, and pras40-ser183 and pras40-ser221 by mtorc1 results in dissociation from mtorc1, and its binding to 14-3-3 proteins.

AKT1 (RAC-alpha serine/threonine-protein kinase) up-regulates mTORC1 (complex) by phosphorylation.
  Evidence (PMID 15829723; Homo sapiens, skeletal muscle): Once phosphorylated, Akt can act on a broad spectrum of substrates that can influence cell survival and proliferation and protein synthesis (65). Phosphorylation of mTOR by Akt leads to mTOR activation (40, 52) and the subsequent activation of p70S6K

AKT2 (RAC-beta serine/threonine-protein kinase) up-regulates the activity of mTORC1 (complex) by phosphorylation.
  Evidence (PMID 17277771; Homo sapiens): Furthermore, pras40 phosphorylation by akt and association with 14-3-3, a cytosolic anchor protein, are crucial for insulin to stimulate mtor. These findings identify pras40 as an important regulator of insulin sensitivity of the akt-mtor pathway and a potential target for the treatment of cancers, insulin resistance and hamartoma syndromes.
  Evidence (PMID 17386266; Homo sapiens, HEK-293 cell): Insulin-stimulated phosphorylation of pras40 by akt/pkb suppresses its mtorc1 inhibitory activity.

CILK1 (Serine/threonine-protein kinase ICK) up-regulates mTORC1 (complex) by phosphorylation.
  Evidence (PMID 22356909; Homo sapiens): Our findings demonstrate an important role for ick in modulating the activity of mtorc1 through phosphorylation of raptor thr-908 and thus implicate a potential signaling mechanism by which ick regulates cell proliferation and division.

MAPK3 (Mitogen-activated protein kinase 3) up-regulates mTORC1 (complex) by phosphorylation.
  Evidence (PMID 19864431; Homo sapiens): Here we focus primarily although not exclusively on raptor Ser(863) phosphorylation. We report that insulin promotes mTORC1-associated phosphorylation of raptor Ser(863) via the canonical PI3K/TSC/Rheb pathway in a rapamycin-sensitive manner. mTORC1 activation by other stimuli (e.g. amino acids, epidermal growth factor/MAPK signaling, and cellular energy) also promote raptor Ser(863) phosphorylation.
  Evidence (PMID 19346248; Homo sapiens): The phosphorylation of raptor is stimulated by insulin and inhibited by rapamycin. Importantly, the site-directed mutation of raptor at one phosphorylation site, Ser(863), reduced mTORC1 activity both in vitro and in vivo.
  Evidence (PMID 21757713; Homo sapiens): The phosphorylation of Raptor on these sites enhances mTORC1 activity, and contributes largely to arsenite-induced mTORC1 activation.

MAPK3 (Mitogen-activated protein kinase 3) up-regulates the activity of mTORC1 (complex) by phosphorylation.
  Evidence (PMID 19143636; Homo sapiens): Activation of mTORC1 in two steps: Rheb-GTP activation of catalytic function and increased binding of substrates to raptor.

RPS6K (protein family: RPS6KA5, RPS6KA4, RPS6KA3, RPS6KA2, RPS6KA1) up-regulates the activity of mTORC1 (complex) by phosphorylation.
  Evidence (PMID 15342917; Homo sapiens, HEK-293 cell): The mitogen-activated protein kinase (mapk)-activated kinase, p90 ribosomal s6 kinase (rsk) 1, was found to interact with and phosphorylate tuberin at a regulatory site, ser-1798, located at the evolutionarily conserved c terminus of tuberin. Rsk1 phosphorylation of ser-1798 inhibits the tumor suppressor function of the tuberin/hamartin complex, resulting in increased mtor signaling to s6k1

RPS6K (protein family: RPS6KA5, RPS6KA4, RPS6KA3, RPS6KA2, RPS6KA1) up-regulates mTORC1 (complex) by phosphorylation.
  Evidence (PMID 18722121; Homo sapiens): Ser719, ser721, and ser722 are the predominant rsk-dependent phosphorylation sites in raptor raptor phosphorylation regulates mtorc1 activity

RPS6KA1 (Ribosomal protein S6 kinase alpha-1) up-regulates mTORC1 (complex) by phosphorylation.
  Evidence (PMID 18722121; Homo sapiens): Ser719, ser721, and ser722 are the predominant rsk-dependent phosphorylation sites in raptor raptor phosphorylation regulates mtorc1 activity

mTORC1 (complex: MTOR, RPTOR, DEPTOR, AKT1S1, MLST8) up-regulates the activity of mTORC1 (complex) by phosphorylation.
  Evidence (PMID 18372248; Mus musculus, NIH-3T3 cell): We propose that after mtorc1 kinase activation by upstream regulators, pras40 is phosphorylated directly by mtor, thus contributing to the relief of pras40-mediated substrate competition. We also find that mutation of ser-221 to ala increases the inhibitory activity of pras40 toward mtorc1.

RAGAC (complex: RRAGA, RRAGC) up-regulates the activity of mTORC1 (complex) by relocalization.
  Evidence (PMID 20381137; Homo sapiens): The Rag GTPases interact with mTORC1 and are proposed to activate it in response to amino acids by promoting mTORC1 translocation to a membrane-bound compartment that contains the mTORC1 activator, Rheb

MTMR3 (Phosphatidylinositol-3,5-bisphosphate 3-phosphatase MTMR3) down-regulates the activity of mTORC1 (complex).
  Evidence (PMID 26787466; Homo sapiens, HEK-293 cell): The PtdIns3-phosphatase MTMR3 interacts with mTORC1 and suppresses its activity.

TSC (complex: TSC2, TSC1) down-regulates the activity of mTORC1 (complex) (indirect).
  Evidence (PMID 12271141; Homo sapiens, HEK-293 cell, U2-OS cell): These findings strongly implicate the tuberin-hamartin tumor suppressor complex as an inhibitor of mtor

14-3-3 (protein family: YWHAQ, YWHAB, SFN, YWHAG, YWHAE, YWHAZ, YWHAH) down-regulates mTORC1 (complex) by binding.
  Evidence (PMID 20006481; Homo sapiens): Akt can phosphorylate pras40, a raptor binding protein that also acts as an inhibitor of torc1. Akt-mediated phosphorylation of pras40 again promotes 14-3-3 binding, in this case leading to relief from pras40-mediated inhibition.

CASTOR1-CASTOR2 arginine binding complex (complex: CASTOR2, CASTOR1) down-regulates the activity of mTORC1 (complex) by binding.
  Evidence (PMID 26972053; Homo sapiens): Here, we show that CASTOR1, a previously uncharacterized protein, interacts with GATOR2 and is required for arginine deprivation to inhibit mTORC1. CASTOR1 homodimerizes and can also heterodimerize with the related protein, CASTOR2. Arginine disrupts the CASTOR1-GATOR2 complex by binding to CASTOR1 with a dissociation constant of ~30 μM, and its arginine-binding capacity is required for arginine to activate mTORC1 in cells. Collectively, these results establish CASTOR1 as an arginine sensor for the mTORC1 pathway.

CASTOR1-GATOR2 arginine binding complex (complex: MIOS, CASTOR1) down-regulates the activity of mTORC1 (complex) by binding.
  Evidence (PMID 26972053; Homo sapiens): Here, we show that CASTOR1, a previously uncharacterized protein, interacts with GATOR2 and is required for arginine deprivation to inhibit mTORC1. CASTOR1 homodimerizes and can also heterodimerize with the related protein, CASTOR2. Arginine disrupts the CASTOR1-GATOR2 complex by binding to CASTOR1 with a dissociation constant of ~30 μM, and its arginine-binding capacity is required for arginine to activate mTORC1 in cells. Collectively, these results establish CASTOR1 as an arginine sensor for the mTORC1 pathway.

CIB2 (Calcium and integrin-binding family member 2) down-regulates the activity of mTORC1 (complex) by binding.
  Evidence (PMID 34162842; Mus musculus): Mechanistically, CIB2 negatively regulates mTORC1 by preferentially binding to 'nucleotide empty' or inactive GDP-loaded Rheb.

DEPTOR (DEP domain-containing mTOR-interacting protein) down-regulates the activity of mTORC1 (complex) by binding.
  Evidence (PMID 19446321; Homo sapiens, HEK-293 cell): DEPTOR is an mTOR inhibitor frequently overexpressed in multiple myeloma cells and required for their survival

sirolimus (chemical) down-regulates mTORC1 (complex) by chemical inhibition.
  Evidence (PMID 17350953; in vitro): Rapamycin is an immunosuppressive drug that binds simultaneously to the 12-kDa FK506- and rapamycin-binding protein (FKBP12, or FKBP) and the FKBP-rapamycin binding (FRB) domain of the mammalian target of rapamycin (mTOR) kinase. The resulting ternary complex has been used to conditionally perturb protein function, and one such method involves perturbation of a protein of interest through its mislocalization.

AMPK (complex: PRKAB2, PRKAG1, PRKAA2, PRKAA1, PRKAG3, PRKAG2, PRKAB1) down-regulates the activity of mTORC1 (complex) by phosphorylation.
  Evidence (PMID 21460634; Mus musculus, MEF cell): AMP-activated protein kinase (AMPK), which is activated by LKB1/Strad/Mo25 upon high AMP levels, stimulates autophagy by inhibiting mTORC1.
  Evidence (PMID 18439900; Homo sapiens, HEK-293 cell): The phosphorylation of raptor by ampk is required for the inhibition of mtorc1 and cell-cycle arrest induced by energy stress.
  Evidence (PMID 20083114; Homo sapiens): A recent study revealed that ampk can inhibit mtorc1 independently of tsc2 by phosphorylating raptor at ser863.
  Evidence (PMID 23863160; Homo sapiens): AMPK inhibits mTORC1 through two means: first, through phosphorylation of TSC2 to activate its GAP (GTPase-activating protein) activity that converts Rheb into an inactive GDP-bound state, thus switching off mitogenic stimulation of mTORC1 [31], and, secondly, through phosphorylation of raptor at Ser722 and Ser792, which leads to 14-3-3 protein binding and mTORC1 inhibition

DYRK3 (Dual specificity tyrosine-phosphorylation-regulated kinase 3) down-regulates mTORC1 (complex) by phosphorylation.
  Evidence (PMID 23415227; Homo sapiens): When dyrk3 is active, it allows stress granule dissolution, releasing mtorc1 for signaling and promoting its activity by directly phosphorylating the mtorc1 inhibitor pras40

ULK1/Atg13/Fip200 (complex: ATG13, ULK1, RB1CC1) down-regulates the activity of mTORC1 (complex) by phosphorylation.
  Evidence (PMID 23863160; Homo sapiens): Raptor phosphorylation by ULK1 was sufficient to completely block Rheb-induced mTORC1 activity in cells as well as mTORC1 kinase activity invitro

ERK1/2 (protein family: MAPK3, MAPK1) acts, with unknown effect, on mTORC1 (complex) by phosphorylation.
  Evidence (PMID 21071439; Homo sapiens; inferred from 70% family members): We found three proline-directed residues within raptor, ser(8), ser(696), and ser(863), which are directly phosphorylated by erk1/2. Expression of phosphorylation-deficient alleles of raptor revealed that phosphorylation of these sites by erk1/2 normally promotes mtorc1 activity and signaling to downstream substrates, such as 4e-bp1.

Gbeta (protein family: GNB5, GNB3, GNB1, GNB2, GNB4) acts, with unknown effect, on mTORC1 (complex) by phosphorylation.
  Evidence (PMID 21071439; Homo sapiens; inferred from 70% family members): We found three proline-directed residues within raptor, ser(8), ser(696), and ser(863), which are directly phosphorylated by erk1/2. Expression of phosphorylation-deficient alleles of raptor revealed that phosphorylation of these sites by erk1/2 normally promotes mtorc1 activity and signaling to downstream substrates, such as 4e-bp1.

MAPK1 (Mitogen-activated protein kinase 1) acts, with unknown effect, on mTORC1 (complex) by phosphorylation.
  Evidence (PMID 21071439; Homo sapiens): We found three proline-directed residues within raptor, ser(8), ser(696), and ser(863), which are directly phosphorylated by erk1/2. Expression of phosphorylation-deficient alleles of raptor revealed that phosphorylation of these sites by erk1/2 normally promotes mtorc1 activity and signaling to downstream substrates, such as 4e-bp1.

MAPK11 (Mitogen-activated protein kinase 11) acts, with unknown effect, on mTORC1 (complex) by phosphorylation.
  Evidence (PMID 21757713; Homo sapiens): Arsenite treatment of cells activates p38_ and induces interaction between p38_ and raptor, a regulatory component of mtorc1, resulting in phosphorylation of raptor on ser(863) and ser(771). The phosphorylation of raptor on these sites enhances mtorc1 activity, and contributes largely to arsenite-induced mtorc1 activation.

MAPK3 (Mitogen-activated protein kinase 3) acts, with unknown effect, on mTORC1 (complex) by phosphorylation.
  Evidence (PMID 21071439; Homo sapiens): We found three proline-directed residues within raptor, ser(8), ser(696), and ser(863), which are directly phosphorylated by erk1/2. Expression of phosphorylation-deficient alleles of raptor revealed that phosphorylation of these sites by erk1/2 normally promotes mtorc1 activity and signaling to downstream substrates, such as 4e-bp1.

AKT1S1 (Proline-rich AKT1 substrate 1) is a component of mTORC1 (complex).
  Evidence (PMID 25628925; Homo sapiens): Depending on their binding partners and sensitivities to rapamycin, mtor resides in at least two distinct complexes, termed mtor complex 1 (mtorc1, containing raptor, fkbp12, pras40 and mlst8) and mtor complex 2 (mtorc2, containing rictor, sin1, protor and mlst8)

DEPTOR (DEP domain-containing mTOR-interacting protein) is a component of mTORC1 (complex).
  Evidence (PMID 25628925; Homo sapiens): Depending on their binding partners and sensitivities to rapamycin, mtor resides in at least two distinct complexes, termed mtor complex 1 (mtorc1, containing raptor, fkbp12, pras40 and mlst8) and mtor complex 2 (mtorc2, containing rictor, sin1, protor and mlst8)

MLST8 (Target of rapamycin complex subunit LST8) is a component of mTORC1 (complex).
  Evidence (PMID 25628925; Homo sapiens): Depending on their binding partners and sensitivities to rapamycin, mtor resides in at least two distinct complexes, termed mtor complex 1 (mtorc1, containing raptor, fkbp12, pras40 and mlst8) and mtor complex 2 (mtorc2, containing rictor, sin1, protor and mlst8)

MTOR (Serine/threonine-protein kinase mTOR) is a component of mTORC1 (complex).
  Evidence (PMID 25628925; Homo sapiens): Depending on their binding partners and sensitivities to rapamycin, mtor resides in at least two distinct complexes, termed mtor complex 1 (mtorc1, containing raptor, fkbp12, pras40 and mlst8) and mtor complex 2 (mtorc2, containing rictor, sin1, protor and mlst8)

RPTOR (Regulatory-associated protein of mTOR) is a component of mTORC1 (complex).
  Evidence (PMID 25628925; Homo sapiens): Depending on their binding partners and sensitivities to rapamycin, mtor resides in at least two distinct complexes, termed mtor complex 1 (mtorc1, containing raptor, fkbp12, pras40 and mlst8) and mtor complex 2 (mtorc2, containing rictor, sin1, protor and mlst8)